# Collagen VI myopathy
KEGG disease H01341
Category: Nervous system disease; Musculoskeletal disease

Collagen VI-related myopathy include severe Ullrich congenital muscular dystrophy (UCMD) and milder Bethlem myopathy. Mutations in each of the three collagen VI genes COL6A1, COL6A2, and COL6A3 cause these diseases. Recently, additional phenotypes, autosomal recessive myosclerosis with mutations in COL6A2 have been reported. Collagen VI is an important component of the extracellular matrix which forms a microfibrillar network that is found in close association with the cell and surrounding basement membrane. Thus, collagen VI mutations result in disorders with combined muscle and connective tissue involvement, including weakness, joint and contractures, and abnormal skin findings.

[Genes]
- COL6A1 (collagen type VI alpha 1 chain)
- COL6A2 (collagen type VI alpha 2 chain)
- COL6A3 (collagen type VI alpha 3 chain)

[Pathways]
- Cytoskeleton in muscle cells (hsa04820)
- PI3K-Akt signaling pathway (hsa04151)
- Focal adhesion (hsa04510)
- ECM-receptor interaction (hsa04512)

[Networks]
- Cytoskeleton in muscle cells (nt06539)

[Parent group]
- Congenital muscular dystrophies (CMD/MDC)

[Subgroups]
- Ullrich congenital muscular dystrophy (UCMD)
- Bethlem myopathy
- Myosclerosis

[Classification]
- Human diseases in ICD-11 classification > 08 Diseases of the nervous system > Diseases of neuromuscular junction or muscle > Primary disorders of muscles > 8C70  Muscular dystrophy
- Pathway-based classification of diseases > Cellular processes > nt06539  Cytoskeleton in muscle cells

[Cross-references]
- ICD-11: 8C70.6
- MeSH: C537521 C535436 C564968
- OMIM: 254090 158810 255600

[References]
- Merlini L et al. Autosomal recessive myosclerosis myopathy is a collagen VI disorder. Neurology 71:1245-53 (2008) doi:10.1212/01.wnl.0000327611.01687.5e
- Lampe AK et al. Collagen Type VI-Related Disorders GeneReviews (1993)
